Pathway figure: Metabolic enzymes belonging to the most divergent group (protein sequence identity) in the context of carbohydrate metabolism
Paper: Adaptations in energy metabolism and gene family expansions revealed by comparative transcriptomics of three Chagas disease triatomine vectors. Jesús Martínez-Barnetche, et al. BMC Genomics. 2018;19:296. PMC5921304, F6
Automatic matches of the figure's words to Homo sapiens gene names (unchecked): TREH, G6PD, PGLS, TKT

Caption: Schematic representation of metabolic enzymes belonging to the most divergent group (protein sequence identity) in the context of carbohydrate metabolism. Enzymatic mediators (italics) that were found in the divergent group in at least one Triatoma species (< 86% protein identity with putative R. prolixus orthologs, Rprc3.2_mapped dataset) are shown in green. Mediators that were not in the divergent group are in black, whereas those not found are labeled in grey. The glycolytic pathway is shown in orange. Gluconeogenesis is shown in purple, the oxidative phase of the pentose phosphate pathway is shown in red. The non-oxidative phase of PPP is shown in blue. Metabolites are shown in non italics gray. A full description of metabolic enzyme coding genes is described in Additional file
